isobavachalcone
Homo sapiens, Comparative Toxicogenomics Database, MeSH C468754

Isobavachalcone results in decreased expression of mRNA:
- FTH1, GPX4, SLC7A11 (PMID 38581191)

Isobavachalcone results in increased expression of mRNA:
- ASCL4 (PMID 38581191)

Isobavachalcone results in decreased activity of protein:
- CES1 (PMID 26560012)

Isobavachalcone results in increased activity of protein:
- LDHA (PMID 38581191)

Isobavachalcone results in increased cleavage of protein:
- PARP1 (PMID 30890322)

Interactions in context:
- Enzymes and Coenzymes inhibits the reaction [isobavachalcone inhibits the reaction [ABCB11 protein results in increased transport of Taurodeoxycholic Acid]] (PMID 35101544)
- isobavachalcone inhibits the reaction [ABCB11 protein results in increased transport of Taurodeoxycholic Acid] (PMID 35101544)
- ferrostatin-1 inhibits the reaction [isobavachalcone results in increased expression of ASCL4 mRNA] (PMID 38581191)
- ferrostatin-1 inhibits the reaction [isobavachalcone results in decreased expression of FTH1 mRNA] (PMID 38581191)
- ferrostatin-1 inhibits the reaction [isobavachalcone results in decreased expression of GPX4 mRNA] (PMID 38581191)
- ferrostatin-1 inhibits the reaction [isobavachalcone results in increased activity of LDHA protein] (PMID 38581191)
- ferrostatin-1 inhibits the reaction [isobavachalcone results in decreased expression of SLC7A11 mRNA] (PMID 38581191)

Effects on cell and tissue processes:
- [bafilomycin A results in increased susceptibility to isobavachalcone] which results in decreased cell growth, in U937 Cells (PMID 30890322)
- [bafilomycin A results in increased susceptibility to isobavachalcone] which results in decreased cell growth, in Blood, Cell Line, Tumor (PMID 30890322)
- benzyloxycarbonyl-valyl-alanyl-aspartyl-fluoromethane inhibits the reaction [isobavachalcone results in decreased cell growth], in U937 Cells (PMID 30890322)
- [Chloroquine results in increased susceptibility to isobavachalcone] which results in decreased cell growth, in U937 Cells (PMID 30890322)
- [Chloroquine results in increased susceptibility to isobavachalcone] which results in decreased cell growth, in Blood, Cell Line, Tumor (PMID 30890322)
- isobavachalcone results in decreased cell growth, in U937 Cells (PMID 30890322)
- isobavachalcone results in decreased cell growth, in Blood, Cell Line, Tumor (PMID 30890322)
- isobavachalcone results in decreased cell growth, in Bone Marrow, Tumor Cells, Cultured (PMID 30890322)
- [MK 2206 results in increased susceptibility to isobavachalcone] which results in decreased cell growth, in U937 Cells (PMID 30890322)
- [MK 2206 results in increased susceptibility to isobavachalcone] which results in decreased cell growth, in Blood, Cell Line, Tumor (PMID 30890322)
- ferrostatin-1 inhibits the reaction [isobavachalcone results in decreased iron ion homeostasis], in Hep G2 Cells (PMID 38581191)
- isobavachalcone results in decreased iron ion homeostasis, in Hep G2 Cells (PMID 38581191)
- ferrostatin-1 inhibits the reaction [isobavachalcone results in increased negative regulation of ATP biosynthetic process], in Hep G2 Cells, Mitochondria (PMID 38581191)
- isobavachalcone results in increased negative regulation of ATP biosynthetic process, in Hep G2 Cells, Mitochondria (PMID 38581191)
- ferrostatin-1 inhibits the reaction [isobavachalcone results in increased negative regulation of glutathione biosynthetic process], in Hep G2 Cells (PMID 38581191)
- isobavachalcone results in increased negative regulation of glutathione biosynthetic process, in Hep G2 Cells (PMID 38581191)
- ferrostatin-1 inhibits the reaction [isobavachalcone results in increased negative regulation of superoxide dismutase activity], in Hep G2 Cells (PMID 38581191)
- isobavachalcone results in increased negative regulation of superoxide dismutase activity, in Hep G2 Cells (PMID 38581191)
- isobavachalcone results in increased positive regulation of ferroptosis, in Hep G2 Cells (PMID 38581191)
- ferrostatin-1 inhibits the reaction [isobavachalcone results in increased positive regulation of lipid catabolic process], in Hep G2 Cells (PMID 38581191)
- isobavachalcone results in increased positive regulation of lipid catabolic process, in Hep G2 Cells (PMID 38581191)
- ferrostatin-1 inhibits the reaction [isobavachalcone results in increased positive regulation of mitochondrial depolarization], in Hep G2 Cells, Mitochondrial Membranes (PMID 38581191)
- isobavachalcone results in increased positive regulation of mitochondrial depolarization, in Hep G2 Cells, Mitochondrial Membranes (PMID 38581191)
- ferrostatin-1 inhibits the reaction [isobavachalcone results in increased positive regulation of reactive oxygen species biosynthetic process], in Hep G2 Cells (PMID 38581191)
- isobavachalcone results in increased positive regulation of reactive oxygen species biosynthetic process, in Hep G2 Cells (PMID 38581191)
- bafilomycin A inhibits the reaction [isobavachalcone results in decreased vacuole organization], in U937 Cells, Cytoplasm (PMID 30890322)
- Chloroquine inhibits the reaction [isobavachalcone results in decreased vacuole organization], in U937 Cells, Cytoplasm (PMID 30890322)
- concanamycin A inhibits the reaction [isobavachalcone results in decreased vacuole organization], in U937 Cells, Cytoplasm (PMID 30890322)
- isobavachalcone results in decreased vacuole organization, in Blood, Cell Line, Tumor, Cytoplasm (PMID 30890322)
- isobavachalcone results in decreased vacuole organization, in Bone Marrow, Tumor Cells, Cultured, Cytoplasm (PMID 30890322)
- isobavachalcone results in increased vacuole organization, in U937 Cells, Cytoplasm (PMID 30890322)
- MK 2206 inhibits the reaction [isobavachalcone results in decreased vacuole organization], in U937 Cells, Cytoplasm (PMID 30890322)
- perifosine inhibits the reaction [isobavachalcone results in decreased vacuole organization], in U937 Cells, Cytoplasm (PMID 30890322)
